SynGO synapse annotation of SLC6A7
Organism: Homo sapiens
Type: Gene Ontology causal activity model
Rationale: The human proline transporter (PROT) transports proline in a sodium and chloride dependent manner. Transfected HeLa cells expressing PROT take up radiolabeled L-proline (Fig.2a). The transport is sodium and chloride-dependent (Fig.2a and b). Application of structural analogs inhibit transport of radiolabeled cells (Fig.4).. Experimental description: The rPROT cDNA was used as a template in a PCR containing 0.25 mCi of [32P]dCTP to generate a 690-bp radiolabeled probe that was used to screen at high stringency a human hippocampal cDNA library...
Gene products: SLC6A7

Annotated activities:
1. activity of SLC6A7 [cell-based assay, over expression analysis, pharmacological assay, radioimmunoassay: PMID 7651355]
   part of: protein catabolic process (occurs in synapse) [PMID 7651355]